Beta-carotene biosynthesis in Aspergillus oryzae (strain ATCC 42149 / RIB 40) (Yellow koji mold)

Class: Carotenoid biosynthesis

Member: Bifunctional lycopene cyclase/phytoene synthase, gene AO090020000159, UniProt Q2U4X9, EC 5.5.1.19, 2.5.1.32
  all-trans-lycopene = gamma-carotene [RHEA:32219]
  gamma-carotene = all-trans-beta-carotene [RHEA:32239]
  2 (2E,6E,10E)-geranylgeranyl diphosphate => 15-cis-phytoene + 2 diphosphate [RHEA:34475]
  2 (2E,6E,10E)-geranylgeranyl diphosphate => (1R,2R,3R)-prephytoene diphosphate + diphosphate [RHEA:22296]
  (1R,2R,3R)-prephytoene diphosphate => 15-cis-phytoene + diphosphate [RHEA:34479]
  Location: Membrane; Multi-pass membrane protein
  Function: Bifunctional enzyme that catalyzes the reactions from geranylgeranyl diphosphate to phytoene (phytoene synthase) and lycopene to beta-carotene via the intermediate gamma-carotene (lycopene cyclase).
  Evidence for the pathway: by similarity
